MNXR182179: glyceraldehyde reductase

Reaction: NADH (MNXM10) + H(+) (MNXM1) + L-glyceraldehyde (MNXM7478) = glycerol (MNXM89612) + NAD(+) (MNXM8)
Mass and charge balanced.
Compounds:
- NADH (MNXM10; chebi:57945), C21H27N7O14P2, charge -2, SMILES NC(=O)C1=CN([C@@H]2O[C@H](COP(=O)([O-])OP(=O)([O-])OC[C@H]3O[C@@H](N4C=NC5=C4N=CN=C5N)[C@H](O)[C@@H]3O)[C@@H](O)[C@H]2O)C=CC1
- H(+) (MNXM1; mnx:PROTON), H, charge 1, SMILES [H+]
- L-glyceraldehyde (MNXM7478; chebi:27975), C3H6O3, charge 0, SMILES O=C[C@@H](O)CO
- glycerol (MNXM89612; chebi:17754), C3H8O3, charge 0, SMILES OCC(O)CO
- NAD(+) (MNXM8; chebi:57540), C21H26N7O14P2, charge -1, SMILES NC(=O)C1=CC=C[N+]([C@@H]2O[C@H](COP(=O)([O-])OP(=O)([O-])OC[C@H]3O[C@@H](N4C=NC5=C4N=CN=C5N)[C@H](O)[C@@H]3O)[C@@H](O)[C@H]2O)=C1
EC numbers: 1.1.1.-

The same reaction in each source database:
- ModelSEED rxn37092 (glyceraldehyde reductase; RXN-11709.c.metaexp.L-GLYCERALDEHYDE_NAD_NADH): NADH + H+ + L-Glycerose = NAD + Glycerol
